Pathway: D-alanine biosynthesis
Organism: Aquifex aeolicus (strain VF5)

Class: Amino-acid biosynthesis

Sub-pathway: D-alanine from L-alanine
Step 1 of 1: Alanine racemase, gene alr (aq_1827), UniProt O67687, EC 5.1.1.1
  L-alanine = D-alanine [RHEA:20249]
  Cofactors: pyridoxal 5'-phosphate
  Evidence for the pathway: by sequence model
